ophthalmate biosynthesis

Organisms with evidence: Homo sapiens, Synechocystis sp. PCC 6803
Source: MetaCyc

Identifier: PWY-8043
Synonyms: ophthalmic acid biosynthesis
Pathway class: Other Biosynthesis
Linked pathways: 2-oxobutanoate -> L-cystathionine + H2O => L-cysteine + 2-oxobutanoate + ammonium
Expected taxonomic range: Eukaryota; Cyanobacteriota
Expected taxonomic range: Eukaryota; Cyanobacteriota

Steps:
1. L-glutamate + 2-oxobutanoate <=> (S)-2-aminobutanoate + 2-oxoglutarate (EC 2.6.1.-; RXN-20408)
   enzyme: (S)-2-aminobutanoate aminotransferase [Homo sapiens], encoded by GOT1 (P17174); located in cytosol
2. L-glutamate + (S)-2-aminobutanoate + ATP => γ-L-glutamyl-(S)-2-aminobutanoate + ADP + phosphate + H+ (EC 6.3.2.2; RXN-20400)
   enzyme: glutamate--2-aminobutanoate ligase [Homo sapiens], encoded by GCLC (P48506) + GCLM (P48507); inhibited by glutathione, cystamine, buthionine sulfoximine; located in cytoplasm, cytosol
   enzyme: glutamate--(S)-2-aminobutanoate ligase [Synechocystis sp. PCC 6803], encoded by gshA (P74515)
3. glycine + γ-L-glutamyl-(S)-2-aminobutanoate + ATP => ophthalmate + ADP + phosphate + H+ (EC 6.3.2.3; RXN-20401)
   enzyme: ophthalmate synthetase [Synechocystis sp. PCC 6803], encoded by gshB (slr1238)
   enzyme: ophthalmate synthetase [Homo sapiens], encoded by GSS (P48637); inhibited by AMP (competitive); located in extracellular space, cytosol

Genes (6): GOT1, GCLC, GCLM, gshA, gshB, GSS
